MNXR150657: protein farnesyltransferase

Reaction: diphosphate (MNXM11) + S-Farnesyl protein (MNXM732500) = farnesyl diphosphate (MNXM1363834) + Protein cysteine (MNXM739088)
Not balanced or not checked.
Compounds:
- diphosphate (MNXM11; chebi:33019), HO7P2, charge -3, SMILES [H]OP(=O)([O-])OP(=O)([O-])[O-]
- S-Farnesyl protein (MNXM732500; sabiorkM:24725)
- farnesyl diphosphate (MNXM1363834; chebi:50277), C15H28O7P2, charge 0, SMILES CC(C)=CCCC(C)=CCCC(C)=CCOP(=O)(O)OP(=O)(O)O
- Protein cysteine (MNXM739088; sabiorkM:6329), C4H6N2O2S*2, charge 0, SMILES [*]NC(=O)C(CS)NC([*])=O
EC numbers: 2.5.1.58 (protein farnesyltransferase)

The same reaction in each source database:
- SABIO-RK 9952: trans,trans-Farnesyl diphosphate + Protein cysteine = Diphosphate + S-Farnesyl protein
